leucine-rich repeat and fibronectin type-III domain-containing protein 5
KEGG ortholog K16358
Symbol: LRFN5, SALM5

Pathways:
- IgSF CAM signaling (map04517)

Functional classification:
- KEGG Orthology (KO) > Brite Hierarchies > Protein families: signaling and cellular processes > Domain-containing proteins not elsewhere classified
- Domain-containing proteins not elsewhere classified > Fibronectin (FN) domain-containing proteins > Fibronectin type III domain-containing proteins

Genes in model organisms:
- Homo sapiens (human): LRFN5
- Mus musculus (house mouse): Lrfn5
- Rattus norvegicus (rat): Lrfn5
- Danio rerio (zebrafish): lrfn5a, lrfn5b

References:
- Nam J et al. The SALM/Lrfn family of leucine-rich repeat-containing cell adhesion molecules. Semin Cell Dev Biol 22:492-8 (2011) PMID:21736948
